prephenate decarboxylase
Rhea reaction RHEA:33499

Enzyme classification: EC 4.1.1.100, prephenate decarboxylase
Equation: prephenate + H(+) = 3-[(4R)-4-hydroxycyclohexa-1,5-dien-1-yl]-2-oxopropanoate + CO2
Left side:
- prephenate [(1s,4s)-prephenate(2−)]: CHEBI:29934; formula C10H8O6, charge -2; SMILES O=C([O-])C(=O)C[C@]1(C(=O)[O-])C=C[C@@H](O)C=C1
- H(+) [hydron]: CHEBI:15378; formula H, charge 1; SMILES [H+]
Right side:
- 3-[(4R)-4-hydroxycyclohexa-1,5-dien-1-yl]-2-oxopropanoate [(4R)-3,4-dihydro-4-hydroxyphenylpyruvate]: CHEBI:84354; formula C9H9O4, charge -1; SMILES O=C([O-])C(=O)CC1=CC[C@@H](O)C=C1
- CO2 [carbon dioxide]: CHEBI:16526; formula CO2, charge 0; SMILES O=C=O
Reaction SMILES (left to right): [H][C@]1(O)C=C[C@@](CC(=O)C(=O)[O-])(C(=O)[O-])C=C1.[H+]>>O=C([O-])C(=O)CC1=CC[C@@H](O)C=C1.O=C=O
Status: approved, chemically balanced.
Cross-references: MetaCyc RXN-16263; KEGG R10934

Enzymes curated in Swiss-Prot (4 proteins, 4 organisms):
- Bacillus subtilis (strain 168): bacA, Prephenate decarboxylase (P39638; experimental; PMID:20052993, PMID:22483065)
- Planktothrix agardhii (strain NIVA-CYA 126/8): aerD, Prephenate decarboxylase (A0A073CEA3; experimental; PMID:20863139)
- Bacillus amyloliquefaciens (Bacillus velezensis): bacA, Prephenate decarboxylase (Q8KWT1; by similarity)
- Bacillus subtilis: bacA, Prephenate decarboxylase (Q8KWT6; by similarity)

Literature: PMID:20052993, PMID:20863139, PMID:22483065
